Decrease, Oogenesis (F3) leads to Decrease, Fecundity (F3)
Key event relationship 2114, AOP-Wiki
Upstream event: Decrease, Oogenesis (F3)
Downstream event: Decrease, Fecundity (F3)

Part of:
- DNA methyltransferase inhibition leading to transgenerational effects (1) (AOP 340)
- DNA methyltransferase inhibition leading to transgenerational effects (2) (AOP 341)